ABCB6 (Homo sapiens): relations recorded in Comparative Toxicogenomics Database
This database curates links between chemicals and genes. Its gene-to-gene pairs are inferred by rule, often only because both genes are linked to the same chemical, so the cited papers may not show a direct effect.

ABCB6 catalyses a step that precedes the step catalysed by IL1B [PMID 21266531].
ABCB6 changes the state of ATP5PF [PMID 15949477, 21266531]; BCL2 [PMID 17136320, 21266531]; BID [PMID 19464277, 21266531, 23660334]; CASP3 [PMID 19464277, 21266531, 23660334, 26884717]; IL2 [PMID 21266531, 22429591]; MMP2 [PMID 11929863, 17561096, 21266531]; PARP1 [PMID 21266531, 24100277]; PRNP [PMID 19697239, 21266531]; PTK2 [PMID 16124896, 17888894, 19464277, 21266531, 22440610, 22710416 and 2 more]; TP53 [PMID 17136320, 21266531, 22886373].
ABCB6 controls consumption of ethanol [PMID 21266531].
ABCB6 controls expression of VEGFA.
ABCB6 controls production of reactive oxygen species [PMID 21266531].
ABCB6 has its expression controlled by NOG [PMID 27188386].
ABCB6 is affected by 17beta-estradiol [PMID 36828454]; 2,3,7,8-tetrachlorodibenzodioxine [PMID 19465110, 20106945, 21570461, 22574217, 22761424, 33387578]; 3-methylcholanthrene [PMID 22761424]; 4,4'-sulfonyldiphenol [PMID 34186270]; 5-fluorouracil [PMID 20737486]; Docetaxel [PMID 19944135]; HEME [PMID 17006453]; N(alpha)-methyl-L-tryptophan [PMID 31054353]; Tungsten carbide [PMID 18078969]; Vincristine [PMID 19944135]; acrylamide [PMID 32763439]; amitrole [PMID 21266531]; antimycin A [PMID 33512557]; atrazine [PMID 22378314]; benzo[a]pyrene [PMID 16545412, 19770486, 20064835, 20106945, 21632981, 22316170 and 3 more]; beta-naphthoflavone [PMID 32858204]; bisphenol A [PMID 25181051, 29275510, 34186270]; cadmium atom [PMID 35301059]; cadmium dichloride [PMID 23741332, 25596134]; cannabidiol [PMID 33244087]; chloroacetaldehyde [PMID 25596134]; cidofovir anhydrous [PMID 25596134]; cisplatin [PMID 20737486, 25596134, 27392435]; clothianidin [PMID 29044138]; cobalt atom [PMID 18078969].
ABCB6 is affected by cobalt dichloride [PMID 19320972, 22202117, 24386269]; cyclosporin A [PMID 20106945, 25562108, 25596134]; dioxygen [PMID 25596134]; dorsomorphin [PMID 27188386]; ethyl methanesulfonate [PMID 23649840]; ifosfamide [PMID 25596134]; ivermectin [PMID 32959892]; leflunomide [PMID 28988120, 29427785]; mercury dibromide [PMID 26272509, 27188386]; methyl methanesulfonate [PMID 23649840]; methylmercury chloride [PMID 28001369]; ochratoxin A [PMID 19287073]; p-chloromercuribenzoic acid [PMID 26272509, 27188386]; paclitaxel [PMID 20737486]; paracetamol [PMID 21420995, 26690555]; paraquat [PMID 34097952]; phenobarbital [PMID 19159669]; phenylmercury acetate [PMID 26272509, 27188386]; rifampicin [PMID 27199754]; silicon dioxide [PMID 25895662]; sodium arsenite [PMID 21266531, 21281968, 24516582, 25493608]; sodium dodecyl sulfate [PMID 31734321]; sulforaphane [PMID 31838189]; sunitinib [PMID 31533062]; temozolomide [PMID 31758290].
ABCB6 is affected by urethane [PMID 28818685]; valproic acid [PMID 23179753, 24383497, 25979313, 26272509, 27188386, 28001369]; zinc dichloride [PMID 22202117]; zoledronic acid [PMID 24714768, 25596134].